Relations of Homo sapiens TSC1 in Comparative Toxicogenomics Database, through Pathway Commons
Gene-to-gene relations here were derived automatically, often by joining two papers through a shared chemical. They need not mean that one gene acts on the other.

TSC1 has its expression controlled by AR [PMID 21036700].
TSC1 is affected by (S)-naringenin [PMID 36235125]; 5-aza-2'-deoxycytidine [PMID 23300844]; 5-azacytidine [PMID 18538015]; CGP 52608 [PMID 28238834]; Delta(9)-tetrahydrocannabinol [PMID 29691375]; FR900359 [PMID 37730182]; Glyphosate [PMID 31295307]; acrolein [PMID 32699268]; acrylamide [PMID 32763439]; all-trans-retinoic acid [PMID 33167477]; alpha-pinene [PMID 32699268]; antroquinonol [PMID 19723512]; atrazine [PMID 22378314]; bisphenol A [PMID 21890461, 25181051, 29275510, 30816183, 32528016, 34947998 and 1 more]; butanal [PMID 26079696]; caffeine [PMID 35688186]; cannabidiol [PMID 30096889]; carbamazepine [PMID 24752500]; carcinogenic agent [PMID 22269147]; cisplatin [PMID 23300844, 25450742]; cobalt dichloride [PMID 19320972, 19376846]; diclofenac [PMID 24752500]; doxorubicin [PMID 29803840]; hydrogen peroxide [PMID 20044591, 21179406]; hydroquinone O-beta-D-glucopyranoside [PMID 17103032].
TSC1 is affected by nickel atom [PMID 14575637]; ozone [PMID 32699268]; quercetin [PMID 14715546]; temozolomide [PMID 31758290]; testosterone [PMID 21036700]; trichostatin A [PMID 14575637]; volatile organic compound [PMID 32699268].
TSC1 is in a complex with RORA; TSC2 [PMID 14651849, 14681455, 15780592, 15972957, 22795129, 24529379 and 2 more].